Possible Homo sapiens genes, matched automatically to the figure's text: CD8A, CD8B, FAS, TNFSF10, TNFSF12

Caption: Integrated model of EN pathogenesis based on existing literature. The causal drug is thought to mediate a specific TCR‐HLA interaction involving a keratinocyte self‐peptide via the (pro)hapten, pharmacological interaction (p‐i) or altered peptide loading mechanism. (Memory) CD8 + T cells are activated and exhibit cytotoxicity against keratinocytes via the perforin/granzyme B and granulysin pathway and Fas/FasL interaction. In parallel, keratinocyte cytotoxicity can be induced by monocyte‐derived annexin A1 binding to the keratinocyte formyl peptide receptor 1. The subsequent keratinocyte death enhances local inflammation by attraction and activation of other immune cells producing pro‐inflammatory cytokines and death receptor ligands (TWEAK, TRAIL) and by downregulation of regulatory T cells. Local inflammation stimulates FasL expression on keratinocytes and perpetuation of keratinocyte cell death. Widespread epidermal necrolysis and inflammation can induce systemic effects. Skin‐specific drug metabolism, organ‐specific co‐stimulatory signals and local memory T cells from previous infections are thought to contribute to the skin‐specificity of this adverse reaction. An alternative to date less validated mechanism by which drugs could induce keratinocyte death is via liver dysfunction and retinoid toxicity. Red boxes: key events in pathogenesis; blue boxes: hypotheses on the localization of the adverse reaction in skin; dashed boxes/lines: hypotheses not (yet) generally accepted by EN research community.
Paper: Clinical and pathogenic aspects of the severe cutaneous adverse reaction epidermal necrolysis (EN). E.C. Kuijper, et al. J Eur Acad Dermatol Venereol. 2020 Sep;34(9):1957-1971. PMC7496676, F1
Pathway figure: Integrated model of EN pathogenesis based on existing literature
